# serC regulon

Organism: Mesorhizobium loti MAFF303099
Source: RegPrecise 3
Regulator type: RNA regulatory element
Size: 2 genes in 1 operons
Method: comparative genomics reconstruction; positions are relative to the first gene's start codon

Regulated operons:
Operon serC-serA
  Element: TCCGTGGGCCACCCC... at -54 (score 65)
  serC (mll3876): Phosphoserine aminotransferase (EC 2.6.1.52)
  serA (mll3875): D-3-phosphoglycerate dehydrogenase (EC 1.1.1.95)

Biological process: Serine biosynthesis
Regulator family: RF00517
Regulog: serC - Rhizobiales
